Pathway: 7,8-dihydroneopterin triphosphate biosynthesis
Organism: Staphylococcus aureus (strain Mu50 / ATCC 700699)

Class: Cofactor biosynthesis

Sub-pathway: 7,8-dihydroneopterin triphosphate from GTP
Step 1 of 1: GTP cyclohydrolase FolE2, gene folE2 (SAV0566), UniProt Q99W43, EC 3.5.4.16
  GTP + H2O = 7,8-dihydroneopterin 3'-triphosphate + formate + H(+) [RHEA:17473]
  Function: Converts GTP to 7,8-dihydroneopterin triphosphate.
  Evidence for the pathway: by sequence model
